Curated chemical-gene interactions, Comparative Toxicogenomics Database
Organism: Bos taurus

The compound results in increased expression of mRNA:
- IL12A, IL6 (PMID 26394380)

The compound results in increased expression of protein:
- TNF (PMID 21798687)

Interactions in context:
- Dimethyl Sulfoxide inhibits the reaction [the compound results in increased expression of IL12A mRNA] (PMID 26394380)
- ochratoxin A inhibits the reaction [the compound results in increased expression of IL6 mRNA] (PMID 26394380)
- 2-chloro-5-nitrobenzanilide inhibits the reaction [Rosiglitazone inhibits the reaction [the compound results in increased expression of TNF protein]] (PMID 21798687)
- Rosiglitazone inhibits the reaction [the compound results in increased expression of TNF protein] (PMID 21798687)
- trans-10,cis-12-conjugated linoleic acid inhibits the reaction [the compound results in increased expression of TNF protein] (PMID 21798687)

Compound: lipopolysaccharide, Escherichia coli O111 B4 (MeSH C440499)
